Defective homologous recombination repair (HRR) due to PALB2 loss of function

Organism: Homo sapiens
Source: Reactome R-HSA-9701193

Biallelic loss-of-function mutations in PALB2 results in Fanconi anemia subtype N (FA-N), which is phenotypically very similar to Fanconi anemia subtype D1, caused by biallelic loss-of-function of BRCA2 (Reid et al. 2007). FA-D1 and FA-N are characterized by developmental abnormalities, bone marrow failure and childhood cancer susceptibility, especially childhood solid tumors, such as Wilms tumor and medulloblastoma. Monoallelic PALB2 loss-of-function is an underlying cause of hereditary breast cancer in particular, but inactivating PALB2 mutations are also to a lesser extent found in some other cancer types, including pancreatic cancer (Erkko et al. 2007, Erkko et al. 2008, Antoniou et al. 2014, Yang et al. 2020). Germline PALB2 mutations are somewhat less frequent than those occurring in BRCA1 and BRCA2, but cause a comparably high risk of developing breast cancer. Therefore, PALB2 is a high-risk breast cancer predisposing gene (Nepomuceno et al. 2021).
PALB2 interacts with both BRCA1 and BRCA2, and serves as a bridge that connects BRCA2 with BRCA1 at sites of DNA double-strand break repair (DSBR). PALB2 also interacts directly with DNA and takes part in the regulation of RAD51-mediated homologous recombination (Buisson et al. 2010; Dray et al. 2010). PALB2 loss-of-function mutations can affect its interaction with BRCA1 when they affect the N-terminal coiled-coil domain that is necessary for BRCA1 binding (Sy et al. 2009, Foo et al. 2017). Mutations in the coiled-coil domain can also affect PALB2 self-interaction, recruitment to double-strand break sites, homologous recombination repair and RAD51 foci formation (Buisson and Masson 2012). PALB2 missense mutants that do not bind to BRCA1 can still be recruited to DSBR sites, probably through interaction with other proteins involved in DSBR, but they are unable to restore efficient gene conversion in PALB2-deficient cells and they render cells hypersensitive to the DNA damaging agent mitomycin C (Sy et al. 2009), with some variants also presenting sensitivity to PARP inhibitors (Foo et al. 2017).
Mutations evaluated so far in the central region of PALB2, which contains the ChAM motif and the MRG15-binding region, have shown no functional impact on the protein.
Mutations affecting the C-terminal WD40 domain of PALB2 impair its ability to interact with BRCA2, RAD51 and/or RAD51C (Erkko et al. 2007, Park et al. 2014, Simhadri et al. 2019). In addition, disruption of the WD40 domain can lead to the exposure of a nuclear export signal (NES), leading to cytoplasmic translocation of PALB2 (Pauty et al. 2017). Mutations affecting the C-terminal domain of PALB2 are more frequent than mutations that affect the N-terminus and have been observed, as germline mutations, in familial breast cancer and in Fanconi anemia, but somatic mutations also occur in sporadic cancers. Cells that express PALB2 mutants defective in BRCA2, RAD51 and/or RAD51C binding show reduced ability to perform DSBR via homologous recombination repair, form fewer RAD51 foci at DSBR sites, and are sensitive to DNA crosslinking agents such as mitomycin C (Erkko et al. 2007, Parker et al. 2014).
For review, please refer to Tischkowitz and Xia 2010, Pauty et al. 2014, Park et al. 2014, Nepomuceno et al. 2017, Ducy et al. 2019, Wu et al. 2020, Nepomuceno et al. 2021.
Evidence (PubMed): 30638972, 17287723, 33139182, 24870022, 28319063, 31841383, 18628482, 22941656, 19369211, 30337689, 24998779, 24141787, 32185139, 17200671, 20871616, 28858227, 28158555, 25337756, 20871615, 20858716

Parent pathway: Diseases of DNA Double-Strand Break Repair
Child pathways:
- Defective HDR through Homologous Recombination Repair (HRR) due to PALB2 loss of BRCA2/RAD51/RAD51C binding function
- Defective HDR through Homologous Recombination Repair (HRR) due to PALB2 loss of BRCA1 binding function

Genes (sub-pathways included) (25): ATM, BARD1, BLM, BRCA1, BRCA2, BRIP1, DNA2, EXO1, KAT5, MRE11, NBN, PALB2, RAD50, RAD51, RAD51AP1, RAD51B, RAD51C, RAD51D, RBBP8, RMI1, RMI2, SEM1, TOP3A, WRN, XRCC2